Organism: Homo sapiens

Causal relations, from stimulus to outcome:
- TGFB1 (Transforming growth factor beta-1 proprotein) up-regulates the activity of TGFB1 by binding.
  Evidence (PMID 16885528; Homo sapiens): The active form of TGF-beta is a dimer stabilized by hydrophobic interactions and usually further strengthened by an intersubunit disulfide bridge.
- TGFB1 increases the expression of CDKN2B by transcriptional regulation (indirect).
  Evidence (PMID 7592908; Homo sapiens): The steadystate level of p15ink4b mrna was induced 30-fold upon tgf-beta treatment, implicating p15ink4b as a primary effector of the tgf-beta-mediated cell cycle arrest
- TGFB1 down-regulates the activity of CyclinE/CDK2 (complex) (indirect).
  Evidence (PMID 10611320; Homo sapiens): Tgf-beta treatment resulted in the specific inactivation of cyclin cdk2 complexes caused by absence of the activating thr(160) phosphorylation on cdk2.
- TGFB1 up-regulates TGFBR1 by binding.
  Evidence (PMID 26194464; Homo sapiens): TGF-b ligands bind to TGF-b type II receptor (TbRII), which transphosphorylates and activates TGF-b type I receptor (TbRI).
- TGFB1 up-regulates the activity of TGFBR1 by binding.
  Evidence (PMID 22326956; Homo sapiens): TGF-beta signaling mediates a wide range of biological activities in development and disease. TGF-beta ligands signal through heterodimeric type I and type II receptors (TGF-beta receptor type I [TbetaRI, also known as ALK5 and TGFBR1] and TbetaRII) that are members of the serine/threonine kinase family.
  Evidence (PMID 22703233; Homo sapiens): TGFbeta signals are transmitted via a cell surface receptor complex consisting of the TGFbeta type I receptor (TbetaRI) and TGFbeta type II receptor (TbetaRII). To initiate signal transduction, TGFbeta binds to TbetaRII, which in turn recruits TbetaRI, leading to the formation of a tetrameric receptor complex.
  Evidence (PMID 22326956; Homo sapiens): In Tgfbr2fl/fl control MEPM cells, radioactive TGF-β2 ligands (12.5 kDa) bind to TβRI (53 kDa), TβRII (70 kDa), and TβRIII (100–200 kDa, highly glycosylated molecule) and form the ligand-receptor complexes of TβRI::TGF-β2 (65.5 kDa), TβRII::TGF-β2 (82.5 kDa), and TβRIII::TGF-β2 (112.5–212.5 kDa)
- TGFB1 increases the expression of CDKN1B (indirect).
  Evidence (PMID 17283133; Homo sapiens): In normal primary endometrial epithelial cells (eecs), tgfbeta directly induced a dose-dependent increase in p27 protein levels and its nuclear localization
- DNA_damage (stimulus) up-regulates the quantity of TP53 (indirect).
  Evidence (PMID 19879762; Homo sapiens): In the case of DNA-damage, phosphorylation of both p53 and Mdm2 by the checkpoint kinases ATM, ATR, Chk1 and Chk2 contributes to the dissociation of the Mdm2-p53 complex, leading to enhanced cellular p53 levels that primarily accumulate in the nucleus.
- DNA_damage (stimulus) up-regulates ATR (indirect).
  Evidence (PMID 21034966; Homo sapiens): the ATM-Chk2 and ATR-Chk1 pathways, which are activated by DNA double-strand breaks (DSBs) and single-stranded DNA respectively.
- DNA_damage (stimulus) up-regulates the activity of CHEK2 (indirect).
  Evidence (PMID 19151762; Homo sapiens): Cell cycle progression is monitored constantly to ensure faithful passage of genetic codes and genome stability. We have demonstrated previously that, upon DNA damage, TTK/hMps1 activates the checkpoint kinase CHK2 by phosphorylating CHK2 at Thr68
- DNA_damage (stimulus) up-regulates the activity of ATM (indirect).
  Evidence (PMID 12556884; Homo sapiens, HEK-293 cell): Cellular irradiation induces rapid intermolecular autophosphorylation of serine 1981 that causes dimer dissociation and initiates cellular ATM kinase activity. Most ATM molecules in the cell are rapidly phosphorylated on this site after doses of radiation as low as 0.5 Gy, and binding of a phosphospecific antibody is detectable after the introduction of only a few DNA double-strand breaks in the cell. Activation of the ATM kinase seems to be an initiating event in cellular responses to irradiation.
- DNA_damage (stimulus) up-regulates the activity of CDKN2A (indirect).
  Evidence (PMID 25101116; Homo sapiens): ARF: a versatile DNA damage response ally at the crossroads of development and tumorigenesis. Alternative reading frame (ARF) is a tumor suppressor protein that senses oncogenic and other stressogenic signals. It can trigger p53-dependent and -independent responses with cell cycle arrest and apoptosis induction being the most prominent ones.
- DNA_damage (stimulus) up-regulates ATM (indirect).
  Evidence (PMID 21034966; Homo sapiens): the ATM-Chk2 and ATR-Chk1 pathways, which are activated by DNA double-strand breaks (DSBs) and single-stranded DNA respectively.
- GFs (stimulus) up-regulates the activity of AKT (protein family) (indirect).
  Evidence (PMID 23300340; Homo sapiens): Akt normally resides in the cytosol under serum-starved conditions, but translocates to the plasma membrane where it is subsequently phosphorylated and activated in response to growth factor treatment. Phosphorylation of Akt at Thr308 by phosphoinositide-dependent kinase-1 (PDK1) and at Ser473 by mammalian target of rapamycin (mTOR) complex 2 (mTORC2) is required for full Akt activation
- CHEK2 (Serine/threonine-protein kinase Chk2) stabilizes TP53 by phosphorylation at Ser366 (PGGSRAHsSHLKSKK), Thr18 (EPPLSQEtFSDLWKL), Ser37 (NVLSPLPsQAMDDLM), Ser15 (PSVEPPLsQETFSDL), Ser378 (SKKGQSTsRHKKLMF), Ser20 (PLSQETFsDLWKLLP).
  Evidence (PMID 10673501; Homo sapiens, HeLa cell): Chk1/chk2 and atm/atr also phosphorylate the effector p53, increasing its stability.We Have demonstrated that the human homologs of the checkpoint kinases, chk1 and chk2/hcds1, phosphorylate at least three dna damage-inducible phosphorylation sites in p53.
  Evidence (PMID 10710310; Homo sapiens): Chk1/chk2 and atm/atr also phosphorylate the effector p53, increasing its stability.We Have demonstrated that the human homologs of the checkpoint kinases, chk1 and chk2/hcds1, phosphorylate at least three dna damage-inducible phosphorylation sites in p53.
  Evidence (PMID 10656682; Homo sapiens): Chk1/chk2 and atm/atr also phosphorylate the effector p53, increasing its stability.We Have demonstrated that the human homologs of the checkpoint kinases, chk1 and chk2/hcds1, phosphorylate at least three dna damage-inducible phosphorylation sites in p53.
  Evidence (PMID 15659650; Homo sapiens, LNCaP cell): The cell cycle checkpoint kinases CHK1 and CHK2 have been shown to phosphorylate multiple sites in the N-terminal domain of p53, consequently leading to p53 stabilization and activation. Phosphorylation of at least three of these sites, Ser366, Ser378, and Thr387, was induced by DNA damage.
  Evidence (PMID 17339337; Homo sapiens, B-lymphocyte): Chk1/chk2 and atm/atr also phosphorylate the effector p53, increasing its stability.We Have demonstrated that the human homologs of the checkpoint kinases, chk1 and chk2/hcds1, phosphorylate at least three dna damage-inducible phosphorylation sites in p53.
  Evidence (PMID 17339337; Homo sapiens): Chk1/chk2 and atm/atr also phosphorylate the effector p53, increasing its stability. We have demonstrated that the human homologs of the checkpoint kinases, chk1 and chk2/hcds1, phosphorylate at least three dna damage-inducible phosphorylation sites in p53.
  Evidence (PMID 10801407; Homo sapiens): The tumour suppressor protein p53 is stabilised and activated in response to ionising radiation. This is known to depend on the kinase atm;recent results suggest atm acts via the downstream kinase chk2/hcds1, which stabilises p53 at least in part by direct phosphorylation of residue serine 20
  Evidence (PMID 15659650; Homo sapiens): The cell cycle checkpoint kinases CHK1 and CHK2 have been shown to phosphorylate multiple sites in the N-terminal domain of p53, consequently leading to p53 stabilization and activation. Phosphorylation of at least three of these sites, Ser366, Ser378, and Thr387, was induced by DNA damage. On activation, both of these kinases also phosphorylate multiple sites in the p53 N-terminal domain. These include Ser15, Thr18, Ser20, and Ser37, which are all DNA-damageinducible sites
- CHEK2 up-regulates the activity of CHEK2 by phosphorylation at Ser379 (SKILGETsLMRTLCG), Thr387 (LMRTLCGtPTYLAPE), Thr383 (GETSLMRtLCGTPTY), Thr68 (SSLETVStQELYSIP), Ser516 (PQVLAQPsTSRKRPR).
  Evidence (PMID 18644861; Homo sapiens, HEK-293 cell): Regulation of chk2 ubiquitination and signaling through autophosphorylation of serine 379.Thus, auto-/transphosphorylation of s379 is required for chk2 ubiquitination and effector function
  Evidence (PMID 11901158; Homo sapiens, HEK-293 cell): Phosphorylation of thr-68 by the ataxia telangiectasia-mutated is necessary for efficient activation of chk2 when cells are exposed to ionizing radiation. By an unknown mechanism, this initial event promotes additional autophosphorylation events including modifications of thr-383 and thr-387
  Evidence (PMID 11901158; Homo sapiens, HEK-293 cell): Thus, activation of chk2 in irradiated cells may occur through oligomerization of chk2 via binding of the thr-68-phosphorylated region of one chk2 to the fha domain of another. Oligomerization of chk2 may therefore increase the efficiency of trans-autophosphorylation resulting in the release of active chk2 monomers that proceed to enforce checkpoint control in irradiated cells.
  Evidence (PMID 12855706; Homo sapiens, HCT-15 cell): Chk2 is also autophosphorylated following dna damage. It is proposed that autophosphorylation of chk2 may contribute to chk2 activation. To fully understand the regulation of chk2, we mapped an in vitro chk2 autophosphorylation site at c-terminal serine 516 site (ser-516). Ser-516 of chk2 is phosphorylated following radiation in vivo, and this phosphorylation depends on the kinase activity of chk2.
- CHEK2 up-regulates the activity of TP53 by phosphorylation at Ser20 (PLSQETFsDLWKLLP).
  Evidence (PMID 17339337; Homo sapiens): Evaluation of these calcium calmodulin kinase superfamily members as candidate Ser(20) kinases in vivo has shown that only CHK1 or DAPK-1 can stimulate p53 transactivation and induce Ser(20) phosphorylation of p53.  Thus, endogenous CHK1 is required for the majority of Ser20 site phosphorylation of ectopically expressed p53 in H1299 cells.
- CHEK2 destabilizes CDC25A by phosphorylation at Ser279 (VLKRPERsQEESPPG), Ser178 (LFTQRQNsAPARMLS), Ser124 (PALKRSHsDSLDHDI), Ser293 (GSTKRRKsMSGASPK).
  Evidence (PMID 12676583; Homo sapiens; Phosphorylation is the signal for ubiquitination): We show that ir-induced destruction of cdc25a requires both atm and the chk2-mediated phosphorylation of cdc25a on serine 123. the basal turnover of cdc25a operating in unperturbed s phase required chk1-dependent phosphorylation of serines 123, 178, 278, and 292. Ir-induced acceleration of cdc25a proteolysis correlated with increased phosphate incorporation into these residues generated by a combined action of chk1 and chk2 kinases.
  Evidence (PMID 14559997; Homo sapiens; Phosphorylation is the signal for ubiquitination): The order and fidelity of cell cycle events in mammals is intimately linked to the integrity of the Chk1 kinase-Cdc25A phosphatase pathway. Chk1 phosphorylation targets Cdc25A for destruction and, as shown here, inhibits interactions between Cdc25A and its mitotic substrate cyclin B1-Cdk1. Phosphorylation of Cdc25A on serine 178 and threonine 507 facilitates 14-3-3 binding, and Chk1 phosphorylates both residues in vitro.
  Evidence (PMID 11298456; Homo sapiens): We conclude that Chk2-dependent phosphorylation of Cdc25A on Ser 123 represents a critical step in promoting its rapid destruction in response to IR-induced DNA damage.
  Evidence (PMID 11298456; Homo sapiens; Phosphorylation is the signal for ubiquitination): We show that IR-induced destruction of Cdc25A requires both ATM and the Chk2-mediated phosphorylation of Cdc25A on serine 123.
- CHEK2 down-regulates the quantity of CDC25A by phosphorylation at Ser293 (GSTKRRKsMSGASPK), Ser178 (LFTQRQNsAPARMLS), Ser124 (PALKRSHsDSLDHDI), Ser279 (VLKRPERsQEESPPG).
  Evidence (PMID 12676583; Homo sapiens): Chk2 phosphorylates a subset of the Chk1-targeted sites of Cdc25A   Phosphorylation of serines 123, 178, 278, and 292 regulates both basal and IR-induced accelerated proteolysis of Cdc25A
- CHEK2 stabilizes E2F1 by phosphorylation at Ser364 (PLLSRMGsLRAPVDE).
  Evidence (PMID 22558186; Homo sapiens): Among these effector proteins, chk1 phosphorylates tlk12 and rad51, while brca, pik3, pml and e2f1 are chk2 substrates.
  Evidence (PMID 12717439; Homo sapiens): We report that checkpoint kinase 2 (chk2) regulates e2f-1 activity in response to the dna-damaging agent etoposide. A chk2 consensus phosphorylation site in e2f-1 is phosphorylated in response to dna damage
- CHEK2 up-regulates the activity of E2F1 by phosphorylation at Ser364 (PLLSRMGsLRAPVDE).
  Evidence (PMID 12717439; Homo sapiens): Therefore, Chk2 phosphorylates and activates E2F-1 in response to DNA damage, resulting in apoptosis.   These results suggest that the Ser 364 site is phosphorylated by Chk2 and that anti-P-Ser 364 recognises the phosphorylated site in E2F-1.
- CHEK2 up-regulates the activity of RB1 by phosphorylation at Ser612 (MYLSPVRsPKKKGST).
  Evidence (PMID 17380128; Homo sapiens, MCF-7 cell): Phosphorylation of prb at ser612 by chk1/2 leads to a complex between prb and e2f-1 after dna damageprb inhibits cell cycle progression through interactions with the e2f family of transcription factors. Here, we report that dna damage induced not only the dephosphorylation of prb at cdk phosphorylation sites and the binding of prb to e2f-1, but also the phosphorylation of prb at ser612. Phosphorylation of prb at ser612 enhanced the formation of a complex between prb and e2f-1
- TP53 (Cellular tumor antigen p53) increases the expression of CDKN1A by transcriptional regulation.
  Evidence (PMID 21524151; Homo sapiens): P53 then transcriptionally upregulates the expression of target genes, of which p21 is critical for inhibiting G1/S entry.
  Evidence (PMID 14522900; Homo sapiens): In this study, we found that a subset of ING family members strongly repressed human alpha-fetoprotein (AFP) promoter activity but stimulated the p21(WAF1) promoter in parallel experiments in the same cell type, similar to the effects of p53. Both ING1 and p53 were able to suppress AFP transcription and cause p21 induction
  Evidence (PMID 7566157; Homo sapiens): The p21 gene is under the transcriptional control of p53 (ref. 5), suggesting that p21 might promote p53-dependent cell cycle arrest or apoptosis. p21cip1 is a cyclin-dependent kinase (cdk) inhibitor that is transcriptionally activated by p53 in response to dna damage. p53 then transcriptionally upregulates the expression of target genes, of which p21 is critical for inhibiting g1/s entry.
  Evidence (PMID 8242752; Homo sapiens, brain): The ability of p53 to activate transcription from specific sequences suggests that genes induced by p53 may mediate its biological role as a tumor suppressor. Using a subtractive hybridization approach, we identified a gene, named WAF1, whose induction was associated with wild-type but not mutant p53 gene expression in a human brain tumor cell line. The WAF1 gene was localized to chromosome 6p21.2, and its sequence, structure, and activation by p53 was conserved in rodents.
- TP53 increases the expression of MDM2 by transcriptional regulation (indirect).
  Evidence (PMID 7958853; Mus musculus): The p53 tumor suppressor protein trans-activates mdm2 itself, which is therefore considered a component of a p53 negative feedback loop.
- TGFBR1 (TGF-beta receptor type-1) up-regulates the activity of SMAD3 by phosphorylation at Ser423 (SPSIRCSsVS), Ser425 (SIRCSSVs).
  Evidence (PMID 19458083; Mus musculus, Mv1Lu cell, C2C12 cell): A major event leading to smad3 activation is the tgf-beta-induced, tbetari-mediated phosphorylation at two c-terminal serine residues, ser-423 and ser-425, which triggers dissociation of smad3 from its receptors to form a complex with smad4 and accumulate in the nucleus
  Evidence (PMID 19458083; Mus musculus, Mv1Lu cell, C2C12 cell): A major event leading to Smad3 activation is the TGF-beta-induced, TbetaRI-mediated phosphorylation at two C-terminal serine residues, Ser-423 and Ser-425, which triggers dissociation of Smad3 from its receptors to form a complex with Smad4 and accumulate in the nucleus
  Evidence (PMID 19701891; Homo sapiens): The binding of TGF‐β1 to its receptor complex activates the intracellular kinase domain of TGF‐βRII, which leads to the phosphorylation and activation of Smad2, Smad3 and Smad4 as well as non‐Smad proteins (Smad‐independent pathway)
- CDKN1B (Cyclin-dependent kinase inhibitor 1B) down-regulates the activity of CyclinE/CDK2 (complex) by binding.
  Evidence (PMID 17409098; Homo sapiens): P27, an important cell cycle regulator, blocks the g(1)/s transition in cells by binding and inhibiting cdk2/cyclin a and cdk2/cyclin e complexes (cdk2/e).
- CDKN1B up-regulates Cell_cycle_block (phenotype) (indirect).
  Evidence (PMID 18423396; Homo sapiens): Moreover, expression of p27(kip1), an inhibitor of the cell cycle, was down regulated in an akt1/pkbalpha-specific manner during adipocytedifferentiation.
- ATM (Serine-protein kinase ATM) stabilizes TP53 by phosphorylation at Ser15 (PSVEPPLsQETFSDL), Ser20 (PLSQETFsDLWKLLP), Ser9 (EEPQSDPsVEPPLSQ), Ser46 (AMDDLMLsPDDIEQW).
  Evidence (PMID 11875057; Homo sapiens): In response to ionizing radiation (ir), atm, the gene product mutated in ataxia telangiectasia, stabilizes and activates p53 through phosphorylation of ser15 and (indirectly) ser20. Here we show that phosphorylation of p53 on ser46, a residue important for p53 apoptotic activity, as well as on ser9, in response to ir also is dependent on the atm protein kinase. one pathway involves the phosphorylation of p53 and its negative regulator mdm2 by ataxia telangiectasia mutated (atm) and chk2 causing p53 activation and stabilization.
  Evidence (PMID 17967874; Homo sapiens, NCI-H1299 cell): The increased interaction between B56gamma and p53 after DNA damage requires ATM-dependent phosphorylation of p53 at Ser15.
  Evidence (PMID 17967874; Homo sapiens): In this study, we show that the increased interaction between B56gamma and p53 after DNA damage requires ATM-dependent phosphorylation of p53 at Ser15.
  Evidence (PMID 20663147; Homo sapiens): Deltanp63 transcriptionally regulates atm to control p53 serine-15 phosphorylation.
  Evidence (PMID 15254178; Homo sapiens, U2-OS cell): Although the stabilization of p53 was apparently concordant with its phosphorylation on N-terminal serine residues in HFFF-2 cells, it did not require the phosphorylation of Ser15 or Ser20 by ATM, a cellular kinase known to phosphorylate and promote the stabilization of p53 in response to DNA damage.
  Evidence (PMID 15254178; Homo sapiens, HaCaT cell): Deltanp63 transcriptionally regulates atm to control p53 serine-15 phosphorylation. We next aimed to identify novel factors that control damage-induced p53 phosphorylation in a keratinocyte model system, and discovered that the epithelial stem cell marker _Np63_ is a novel ATM regulator that controls p53 Serine-15 phosphorylation through transcription of the ATM kinase.
  Evidence (PMID 20663147; Homo sapiens, HaCaT cell): DeltaNp63alpha depletion by RNAi reduces steady-state ATM mRNA and protein levels, and attenuates p53 Serine-15 phosphorylation. Conversely, ectopic expression of DeltaNp63alpha in p63-null tumour cells stimulates ATM transcription and p53 Serine-15 phosphorylation
  Evidence (PMID 17157788; Homo sapiens): Atm/atr are generally sensors of dna damage, but, together with the checkpoint kinases chk1 and chk2, they also function as response effectors by phosphorylation of key substrates, such as p53, brca1, and nbs1. In particular, p53 phosphorylation leads to protein accumulation and activation, which in turn promotes cell-cycle arrest or apoptosis.
- ATM down-regulates the activity of AKT (protein family) (indirect).
  Evidence (PMID 18534819; Homo sapiens, muscle): The decreased atm expression suggests that atm is involved in the development of insulin resistance through down-regulation of akt activity.
- ATM up-regulates the activity of CHEK2 by phosphorylation at Thr68 (SSLETVStQELYSIP), Thr26 (SQPHGSVtQSQGSSS), Ser35 (SQGSSSQsQGISSSS), Ser33 (TQSQGSSsQSQGISS), Ser50 (TSTMPNSsQSSHSSS), Ser28 (PHGSVTQsQGSSSQS), Ser19 (SHGSSACsQPHGSVT).
  Evidence (PMID 16481012; in vitro): Plk3 phosphorylates Chk2 at two residues, serine 62 (S62) and serine 73 (S73) in vitro, and this phosphorylation facilitates subsequent phosphorylation of Chk2 on T68 by ATM in response to DNA damage. When the Chk2 mutant construct GFP-Chk2 S73A (serine 73 mutated to alanine) is transfected into cells, it no longer associates with a large complex in vivo, and manifests a significant reduction in kinase activity.
  Evidence (PMID 12024051; Homo sapiens, HEK-293 cell): We show here that autophosphorylation of chk2 produced in a cell-free system requires trans phosphorylation by a wortmannin-sensitive kinase, probably atm or atr
  Evidence (PMID 10973490; Homo sapiens, HEK-293 cell): Phosphorylation and activation of chk2 are ataxia telangiectasia-mutated (atm) dependent in response to ir
  Evidence (PMID 10973490; Homo sapiens, HEK-293 cell): Phosphorylation and activation of chk2 are ataxia telangiectasia-mutated (atm) dependent in response to iratm- and rad3-related also phosphorylates thr68 in addition to thr26 and ser50, which are not phosphorylated to a significant extent by atm in vitro.
  Evidence (PMID 10973490; Homo sapiens, HEK-293 cell): Phosphorylation and activation of chk2 are ataxia telangiectasia-mutated (atm) dependent in response to irser28 was also found to be phosphorylated in an atm-dependent manner
  Evidence (PMID 10973490; Homo sapiens, HEK-293 cell): Here we show that in vitro, atm phosphorylates the ser-gln/thr-gln (sq/tq) cluster domain (scd) on chk2, which contains seven sq/tq motifs, and thr68 is the major in vitro phosphorylation site by atm. Atm predominantly phosphorylates chk2 at thr68, promoting homodimerization and activation via intramolecular trans-autophosphorylation at thr383/387.
- ATM up-regulates the activity of ATM by phosphorylation at Ser1981 (SLAFEEGsQSTTISS), Ser367 (DTRSLEIsQSYTTTQ), Ser2996 (QECKRNLsDIDQSFN), Ser1893 (PANLDSEsEHFFRCC).
  Evidence (PMID 21149446; Homo sapiens): In human cells, the activation process involves autophosphorylation on three sites (ser367, ser1893, and ser1981) and acetylation on lys3016. We now describe the identification of a new atm phosphorylation site, thr(p)1885 and an additional autophosphorylation site, ser(p)2996, that is highly dna damage-inducible.
- ATM acts, with unknown effect, on ATM by phosphorylation at Ser440 (SPLLMILsQLLPQQR).
  Evidence (PMID 10608806; in vitro): Putative ATM in vitro targets include p95/nibrin, Mre11, Brca1, Rad17, PTS, WRN, and ATM (S440) itself.
- ATM stabilizes CDKN1B by phosphorylation at Ser140 (PKTDPSDsQTGLAEQ).
  Evidence (PMID 27611996; Homo sapiens): We also uncovered that ATM phosphorylates p27Kip1 on a previously uncharacterized residue (Ser-140), which leads to its stabilization after induction of DNA double-strand breaks.
- ATM down-regulates the activity of MDM2 by phosphorylation at Ser386 (DDKITQAsQSQESED), Ser429 (KEESVESsLPLNAIE), Ser395 (SQESEDYsQPSTSSS).
  Evidence (PMID 19816404; Homo sapiens, HEK-293 cell): These data indicate that atm is responsible for directly phosphorylating s386 and s429 after dna damagemdm2 phosphorylation inhibits p53 poly ubiquitination
  Evidence (PMID 12383858; in vitro): Dephosphorylation stabilizes mdm2 and increases its affinity for p53, inducing p53 degredation. ;phosphorylated s260 and s395 ands260d and s395d mutant peptides inhibited binding of binding of a specific monoclonal antibody raised to mdm2. Phosphorylation of mdm2 regulates p53 degradation.
  Evidence (PMID 17936559; Homo sapiens, SAOS-2 cell): Dephosphorylation stabilizes mdm2 and increases its affinity for p53, inducing p53 degredation. ;phosphorylated s260 and s395 ands260d and s395d mutant peptides inhibited binding of binding of a specific monoclonal antibody raised to mdm2. Phosphorylation of mdm2 regulates p53 degradation.
  Evidence (PMID 11331603; Homo sapiens, NCI-H1299 cell): Atm phosphorylates mdm2 on s395 in vitro. Moreover, s395 appears to be phosphorylated in an atm-dependent manner in vivo the precise mechanism through which s395 phosphorylation attenuates mdm2 function is unclear.
- ATM stabilizes E2F1 by phosphorylation at Ser31 (ALRLLDSsQIVIISA).
  Evidence (PMID 11459832; Mus musculus): Selective induction of e2f1 in response to dna damage, mediated by atm-dependent phosphorylation. We identify a site for atm/atr phosphorylation in the amino terminus of e2f1 and we show that this site is required for atm-mediated stabilization of e2f1. Finally, we also show that e2f1 is required for dna damaged induced apoptosis in mouse thymocytes.
- ATR (Serine/threonine-protein kinase ATR) stabilizes TP53 by phosphorylation at Ser15 (PSVEPPLsQETFSDL).
  Evidence (PMID 11865061; Homo sapiens): Nhibition of atr kinase activity substantially reduces hypoxia-induced phosphorylation of p53 protein on serine 15 as well as p53 protein accumulation.
- ATR up-regulates the activity of ATM by phosphorylation at Ser1981 (SLAFEEGsQSTTISS).
  Evidence (PMID 17124492; Homo sapiens): Atr-dependent phosphorylation and activation of atm in response to uv treatment or replication fork stalling. Here, we show that atm phosphorylation at ser1981, a characterised autophosphorylation site, is atr-dependent and atm-independent following replication fork stalling or uv treatment
- ATR up-regulates the activity of CHEK2 by phosphorylation at Thr68 (SSLETVStQELYSIP).
  Evidence (PMID 10973490; Homo sapiens, HEK-293 cell): Atm- and rad3-related also phosphorylates thr68 in addition to thr26 and ser50, which are not phosphorylated to a significant extent by atm in vitro.Substitution of thr68 with ala reduced the extent of phosphorylation and activation of chk2 in response to ir
- ATR down-regulates the activity of MDM2 by phosphorylation at Ser407 (SSSIIYSsQEDVKEF).
  Evidence (PMID 14654783; Homo sapiens, NCI-H1299 cell): We found that a major kinase responsible for s407 phosphorylation is atrs407 phosphorylation of mdm2 by atr reduces mdm2-dependent export of p53 from nuclei to cytoplasm.
- ATR down-regulates the activity of CDC25A by phosphorylation.
  Evidence (PMID 29054375; Homo sapiens): ATR and CHK1 mediated loss of CDC25A activity suspends CDKs, such as CDK2, in an inactive phosphorylated state, blocking initiation of DNA replication origins. In the presence of replication stalling, activated CHK1 and ATR phosphorylates CDC25A and promotes its degradation.
- ATR stabilizes E2F1 by phosphorylation at Ser31 (ALRLLDSsQIVIISA).
  Evidence (PMID 11459832; Mus musculus, thymocyte): These results thus suggest that this serine 31 residue is indeed an atm/atr phosphorylation site and in fact is the major site for atm/atr-mediated phosphorylation within e2f1. Thus, it is possible that the atm/atr-mediated phosphorylation inhibits the binding and function of skp2 and thus prevents the normal degradation of e2f1
- CDKN2A (Tumor suppressor ARF) stabilizes TP53 (indirect).
  Evidence (PMID 12091906; Homo sapiens): P14/p19 ARF functions by antagonizing MDM2 and thereby stabilizing p53 (refs. 17,18). Thus, loss of p14/p19ARF impairs p53-mediated growth arrest and/or apoptosis in response to activated oncogenes
- CDKN2A up-regulates the activity of ATR by phosphorylation.
  Evidence (PMID 15775976; Homo sapiens): Regulation of NF-kappaB and p53 through activation of ATR and Chk1 by the ARF tumour suppressorInduction of ATR activity in Hs68 E2F1ER cells by endogenous ARF.
- CDKN2A down-regulates the activity of MDM2 by relocalization.
  Evidence (PMID 23416275; Homo sapiens): We propose that p14(arf) increases the binding of p53-mdm2 complexes to chromatin, thereby limiting the access of protein deacetylases to p53.
- CyclinE/CDK2 (complex: CCNE2, CDK2) up-regulates G1/S_transition (phenotype) (indirect).
  Evidence (PMID 21524151; Homo sapiens): In its hypophosphorylated state, pRb binds transcription factors of the E2F family which are required for cell cycle progression. As the level of CyclinD/Cdk4/6 complexes increases, pRb becomes phosphorylated and progression through G1 occurs. At a critical level of phosphorylation, E2F is released from pRb. This activates the transcription of CyclinE which complexes with Cdk2 to fully release pRb repression by further phosphorylation, establishing a positive feedback loop. E2F further promotes the transcription of S-phase genes. Thus, CyclinD/Cdk4/6 and CyclinE/Cdk2 together regulate S-phase entry via phosphorylating pRb, which controls pRb binding to E2F
- CyclinE/CDK2 (complex) down-regulates the activity of RB1 by phosphorylation at Ser608 (TAADMYLsPVRSPKK).
  Evidence (PMID 10207050; C-33A cell): In the present assay, ΔP3,4HA repressed E2F-mediated transcription similarly to wild-type pRB, suggesting that phosphorylation at other sites on ΔP3,4HA can disrupt its interaction with E2F and that these two sites are not sufficient to regulate E2F binding on DNA. This result is consistent with another report which showed that mutation of the human sites 8 and 9 (human Ser608 and Ser612) repressed E2F-mediated transcription to the same level as wild-type pRB (2).   Surprisingly, no one CDK site regulated the interaction of pRB with E2F when E2F was bound to DNA. Instead, disruption of transcriptional repression resulted from accumulation of phosphate groups on the RB molecule.
- AKT (protein family: AKT1, AKT2, AKT3) down-regulates CDKN1B by binding.
  Evidence (PMID 23400686; Homo sapiens): Furthermore, akt promotes cell cycle progression through downregulation of the cyclin dependent kinase inhibitor p27kip1.
- AKT (protein family) down-regulates the activity of CDKN1B by phosphorylation at Thr198 (PGLRRRQt), Thr157 (GIRKRPAtDDSSTQN).
  Evidence (PMID 12042314; Homo sapiens): Because Thr198-phosphorylated p27Kip1 was localized only in the cytoplasm, Akt might promote 14-3-3 binding to p27Kip1 by phosphorylation at Thr198, allowing its cytoplasmic localization and degradation.
  Evidence (PMID 18570873; Homo sapiens): Mtor may promote g1 progression in part through sgk1 activation and deregulate the cell cycle in cancers through both akt- and sgk-mediated p27 t157 phosphorylation and cytoplasmic p27 mislocalization.
- AKT (protein family) down-regulates the activity of GSK3B by phosphorylation at Ser9 (SGRPRTTsFAESCKP).
  Evidence (PMID 16293724; Homo sapiens, HEK-293T cell): Free Gbg subunits liberated upon Gas activation,directly stimulate the activity of PI3K and Akt, leading to phosphorylation and inactivation of GSK-3b. Ultimately, these processes result in the stabilization and nuclear translocation of b-catenin, thereby stimulating LEF and b-catenin–dependent gene expression and the aberrant growth of colon cancer cells.
  Evidence (PMID 23552696; Homo sapiens): Active AKT, a common mediator of cell survival signals induced by radiation through multiple intracellular signaling pathways,11, 12 suppresses apoptosis. AKT positively regulates cyclin D1 expression through inactivation of glycogen synthase kinase 3_ (GSK3_). The AKT-mediated phosphorylation of glycogen synthase kinase 3_ on serine9 decreases its kinase activity for Thr286 of cyclin D1, which inhibits the nuclear export and the cytoplasmic proteasomal degradation of cyclin D1
  Evidence (PMID 9373175; Homo sapiens, HEK-293 cell): Evidence that the inhibition of glycogen synthase kinase-3_ by IGF-1 is mediated by PDK1/PKB-induced phosphorylation of Ser-9
- AKT (protein family) up-regulates the activity of MDM2 by phosphorylation at Ser188 (RKRHKSDsISLSFDE), Ser186 (RQRKRHKsDSISLSF), Ser166 (SSRRRAIsETEENSD).
  Evidence (PMID 15169778; Homo sapiens): Stabilization of mdm2 via decreased ubiquitination is mediated by protein kinase b/akt-dependent phosphorylationhere we show that pkb inhibits mdm2 self-ubiquitination via phosphorylation of mdm2 on ser(166) and ser(188)
  Evidence (PMID 11504915; Homo sapiens): Mitogen-induced activation of phosphatidylinositol 3-kinase (pi3-kinase) and its downstream target, the akt/pkb serine-threonine kinase, results in phosphorylation of mdm2 on serine 166 and serine 186. Phosphorylation on these sites is necessary for translocation of mdm2 from the cytoplasm into the nucleus.Both akt expression and serum treatment induced phosphorylation of mdm2 at ser186.
  Evidence (PMID 15169778; Homo sapiens): Stabilization of mdm2 via decreased ubiquitination is mediated by protein kinase b/akt-dependent phosphorylation.
- AKT (protein family) down-regulates SMAD3 by binding.
  Evidence (PMID 15048128; Homo sapiens): Pkb inhibits smad3 by preventing its phosphorylation, binding to smad4 and nuclear translocation. [...] Regulation of smad3 by pkb occurs through a kinase-activity-independent mechanism, resulting in a decrease in smad3-mediated transcription and protection of cells against tgf-beta-induced apoptosis.
- AKT (protein family) down-regulates GSK3B by phosphorylation.
  Evidence (PMID 28712664): AKT phosphorylates and inhibits GSK3 in addition to many other substrates including TSC2, FOXO proteins, TBC1D4.
- AKT (protein family) stabilizes CDKN1A by phosphorylation at Thr145 (QGRKRRQtSMTDFYH).
  Evidence (PMID 16982699; Homo sapiens): Whereas akt1 phosphorylates p21, inducing its release from cdk2 and cytoplasmic localization as previously described for akt, akt2 binds p21 in the region spanning the t145 site of p21, thus competing with phosphorylation by akt1 and inducing its accumulation in the nucleus. These distinct roles of akt/pkb isoforms in modulating proliferation and p21 have important implications for the development of drugs aimed at inhibiting cancer cell proliferation.[...] We next investigated if phosphorylation of p21-t145 interfered with akt2 binding. As shown in fig. ?Fig.8e8e (right lane), phosphorylation of p21 on t145 effectively prevented akt2 interaction.
  Evidence (PMID 16982699; Homo sapiens): Whereas akt1 phosphorylates p21, inducing its release from cdk2 and cytoplasmic localization as previously described for akt.
- AKT (protein family) down-regulates the activity of CDKN1A by binding.
  Evidence (PMID 16982699; Homo sapiens, myoblast): More importantly, the consequences of phosphorylation of either Thr145 or Ser146 are distinct. When p21 is phosphorylated on Thr145, it localizes to the nucleus and results in the disruption of the association between proliferating cell nuclear antigen and p21. Furthermore, phosphorylation of Thr145 promotes stabilization of p21
- RB1 (Retinoblastoma-associated protein) up-regulates Cell_cycle_block (phenotype) (indirect).
  Evidence (PMID 21524151; Homo sapiens): Consistent with this, the magnitude of the response (i.e. the fraction of cells undergoing arrest) appears to diminish the closer the cells are to the time of S-phase entry. The existence of a time gap between full pRb phosphorylation and S-phase entry is also consistent with the notion that E2F, once released from pRb, transcriptionally activates factors needed for S-phase entry, a process which likely requires a significant amount of time.
- RB1 down-regulates G1/S_transition (phenotype) (indirect).
  Evidence (PMID 21524151; Homo sapiens): In its hypophosphorylated state, pRb binds transcription factors of the E2F family which are required for cell cycle progression. As the level of CyclinD/Cdk4/6 complexes increases, pRb becomes phosphorylated and progression through G1 occurs. At a critical level of phosphorylation, E2F is released from pRb. This activates the transcription of CyclinE which complexes with Cdk2 to fully release pRb repression by further phosphorylation, establishing a positive feedback loop. E2F further promotes the transcription of S-phase genes. Thus, CyclinD/Cdk4/6 and CyclinE/Cdk2 together regulate S-phase entry via phosphorylating pRb, which controls pRb binding to E2F
- RB1 down-regulates the activity of E2F1 by binding.
  Evidence (PMID 8255752; Homo sapiens): E2f binds rb. E2f activation domain is the target for rb-induced repression. Rb can silence the 57 residue e2f activation domain. Rb can mask e2f residues involved in the activation process, possibly by mimicking a component of the transcriptional machinery
- CDC25A (M-phase inducer phosphatase 1) up-regulates the activity of CyclinE/CDK2 (complex) by dephosphorylation.
  Evidence (PMID 11154267; Homo sapiens, MCF-7 cell): Cyclin E-Cdk2 complexes from p16INK4a-expressing MCF-7 cells are activated in vitro and in vivo by Cdc25A
- CDC25A up-regulates the activity of CyclinD/CDK4 (complex) by dephosphorylation.
  Evidence (PMID 23429262; Homo sapiens, HEK-293 cell): We show that the miRNA-induced silencing of CDC25A increases the tyrosine phosphorylation status of CDK4/6 cyclin-dependent kinases which, in turn, abolishes CDK4/6 capacity to associate with D-type cyclins. This prevents CDK4/6 kinases' activation, impairs downstream events such as cyclin E stimulation and sequesters cells in early G1.
- CDKN1A (Cyclin-dependent kinase inhibitor 1) down-regulates the activity of CyclinE/CDK2 (complex) by binding.
  Evidence (PMID 11154267; Homo sapiens, MCF-7 cell): Overexpression of p16INK4a in cells with functional pRb results in inhibition of both Cdk4- and Cdk6-associated kinase activity and pRb phosphorylation, with subsequent cell cycle arrest (46, 50). In addition, inhibition of D cyclin-Cdk4 complex formation by p16INK4a prevents sequestration of p21Cip1 and p27Kip1 by these complexes in early G1, leading to suppression of cyclin E-Cdk2 activity
- CDKN1A up-regulates the activity of RB1 (indirect).
  Evidence (PMID 10439039; Homo sapiens): P21 may inhibit cell cycle progression by preventing the phosphorylation of prb.
- CDKN1A up-regulates Cell_cycle_block (phenotype) (indirect).
  Evidence (PMID 24470334; Homo sapiens): The cell cycle regulator p21 is induced early in myoblast differentiation and functions to block cell cycle progression
- GSK3B (Glycogen synthase kinase-3 beta) stabilizes CDKN1B by phosphorylation at Ser160 (KRPATDDsSTQNKRA), Ser161 (RPATDDSsTQNKRAN).
  Evidence (PMID 21439087; Homo sapiens): GSK-3β phosphorylates p27 Kip1 at S160 and S161, resulting in increased p27 Kip1 stability [ xref ].
- GSK3B up-regulates the activity of TP53 by phosphorylation at Ser33 (LPENNVLsPLPSQAM).
  Evidence (PMID 11483158; Homo sapiens): Glycogen synthase kinase3 beta phosphorylates serine 33 of p53 and activates p53's transcriptional activity.
- GSK3B represses the expression of CDC25A by phosphorylation at Ser76 (SNLQRMGsSESTDSG).
  Evidence (PMID 20348946; Homo sapiens, HeLa cell): Here, we report that casein kinase 1 alpha (ck1alpha) phosphorylates cdc25a on both s79 and s82 in a hierarchical manner requiring prior phosphorylation of s76 by chk1 or gsk-3beta. This facilitates beta-trcp binding and ubiquitin-mediated proteolysis of cdc25a
- GSK3B destabilizes CDKN1A by phosphorylation at Ser114 (EEDHVDLsLSCTLVP).
  Evidence (PMID 17283049; Homo sapiens, MCF-7 cell): Glycogen synthase kinase 3beta phosphorylates p21waf1/cip1 for proteasomal degradation after uv irradiationhere, we show that ser-114 phosphorylation of p21 protein by glycogen synthase kinase 3beta (gsk-3beta) is required for its degradation in response to uv irradiation
- GSK3B destabilizes SMAD3 by phosphorylation at Thr66 (NVNTKCItIPRSLDG).
  Evidence (PMID 18172167; Homo sapiens): Mechanistically, axin facilitates gsk3-beta-mediated phosphorylation of smad3 at thr66, which triggers smad3 ubiquitination and degradation.
- GSK3B up-regulates the activity of GSK3B by phosphorylation at Tyr216 (RGEPNVSyICSRYYR).
  Evidence (PMID 14570592; Homo sapiens, HEK-293 cell): However, in the present study, we clearly demonstrate that GSK3_ is capable of catalysing the autophosphorylation of Tyr216 in vitro.
  Evidence (PMID 20331603; Homo sapiens): Phosphorylation of the residue Tyrosine in 216 position results in the constitutive activity of GSK-3beta and believed to be important target for signal transduction.
- GSK3B destabilizes MYC by phosphorylation at Thr58 (KKFELLPtPPLSPSR).
  Evidence (PMID 11018017; Rattus norvegicus): Phosphorylation of Thr 58, likely mediated by GSK-3 but dependent on the prior phosphorylation of Ser 62, is associated with degradation of Myc.
  Evidence (PMID 16023596; Homo sapiens): Similar to c-myc, we report here that phosphorylation of c-jun by gsk3 creates a high-affinity binding site for the e3 ligase fbw7, which targets c-jun for polyubiquitination and proteasomal degradation.
  Evidence (PMID 14563837; Homo sapiens): Conversely, overexpression of gsk-3 alpha or gsk-3 beta enhances thr-58 phosphorylation and ubiquitination of c-myc
- GSK3B destabilizes CyclinD/CDK4 (complex) by phosphorylation; regulator modified by phosphorylation:Ser9.
  Evidence (PMID 23552696; Homo sapiens): Active AKT, a common mediator of cell survival signals induced by radiation through multiple intracellular signaling pathways,11, 12 suppresses apoptosis. AKT positively regulates cyclin D1 expression through inactivation of glycogen synthase kinase 3_ (GSK3_). The AKT-mediated phosphorylation of glycogen synthase kinase 3_ on serine9 decreases its kinase activity for Thr286 of cyclin D1, which inhibits the nuclear export and the cytoplasmic proteasomal degradation of cyclin D1
- SMAD3 (SMAD family member 3) increases the expression of CDKN2B by transcriptional regulation (indirect).
  Evidence (PMID 23032366; Homo sapiens, T-lymphocyte): PD-1 inhibits T cell proliferation by upregulating p27 and p15 and suppressing Cdc25A.
- SMAD3 up-regulates the activity of SMAD3 by binding.
  Evidence (PMID 9670020; Chlorocebus aethiops): Smad2 and Smad3 form homo-oligomers upon phosphorylation by the constitutively active TGF-beta type I receptor, and this oligomerization does not require Smad4
- SMAD3 represses the expression of CDC25A by transcriptional regulation (indirect).
  Evidence (PMID 22740686; Homo sapiens, T-lymphocyte): PD-1 also inhibited phosphorylation of the transcription factor Smad3, which increased its activity. These events induced additional inhibitory checkpoints in the cell cycle by increasing the abundance of the G(1) phase inhibitor p15(INK4) and repressing the Cdk-activating phosphatase Cdc25A
- SMAD3 represses the expression of MYC by transcriptional regulation.
  Evidence (PMID 14993291; Homo sapiens): Smad3 is required for both tgf-beta-induced repression of c-myc and subsequent growth arrest in keratinocytes
  Evidence (PMID 11689553; Homo sapiens): Down-regulation of c-Myc is a critical event for growth inhibition induced by transforming growth factor-β (TGF-β) and is frequently impaired in cancer cells. We determined a Smad-responsive element in the c-mycpromoter.
- MDM2 (E3 ubiquitin-protein ligase Mdm2) destabilizes TP53 by ubiquitination.
  Evidence (PMID 10935507; Homo sapiens): Many posttranslational modifications of p53, such as phosphorylation, dephosphorylation, acetylation and ribosylation, have been shown to occur following cellular stress. Some of these modifications may activate the p53 protein, interfere with MDM2 binding and/or dictate cellular localization of p53.
  Evidence (PMID 22337874; Homo sapiens): The E3 ubiquitin ligase, MDM2, uses a dual-site mechanism to ubiquitinate and degrade the tumor suppressor protein p53, involving interactions with the N-terminal hydrophobic pocket and the acidic domain of MDM2.
  Evidence (PMID 23150757; Homo sapiens): Dual Roles of MDM2 in the Regulation of p53: Ubiquitination Dependent and Ubiquitination Independent Mechanisms of MDM2 Repression of p53 Activity
- MDM2 destabilizes RB1 by ubiquitination.
  Evidence (PMID 15577944; Homo sapiens): In this study, we found that Mdm2, a ubiquitin ligase for p53, promoted ubiquitin-dependent degradation of pRB
- MDM2 represses the expression of CDKN1A (indirect).
  Evidence (PMID 18292944; Homo sapiens): Overexpression of hdm2 resulted in a decrease in the level of p21waf1
- MDM2 destabilizes CDKN1A by binding.
  Evidence (PMID 14761977; Homo sapiens, PC-3 cell): MDM2 facilitates p21 degradation independent of ubiquitination and the E3 ligase function of MDM2. Instead, MDM2 promotes p21 degradation by facilitating binding of p21 with the proteasomal C8 subunit. The physical interaction between p21 and MDM2 was demonstrated both in vitro and in vivo with the binding region in amino acids 180-298 of the MDM2 protein.
- E2F1 (Transcription factor E2F1) increases the expression of ATM by transcriptional regulation (indirect).
  Evidence (PMID 22832221; Homo sapiens): Brca1/e2f1/ctipbinding to atm promoter activates atm transcription.
- E2F1 increases the expression of CyclinE/CDK2 (complex) by transcriptional regulation (indirect).
  Evidence (PMID 8649818; Homo sapiens): We have found that cell cycle regulation of cyclin E transcription is mediated by E2F binding sites present in the promoter. The activity of this promoter can be regulated negatively by pRB.
- E2F1 increases the expression of CDC25A by transcriptional regulation (indirect).
  Evidence (PMID 11154267; Homo sapiens, MCF-7 cell): Expression of Cdc25A is transcriptionally regulated by Myc and E2F-1 , both of which are expressed in MCF-7 cells in response to estrogen
- E2F1 up-regulates G1/S_transition (phenotype) (indirect).
  Evidence (PMID 21524151; Homo sapiens): In its hypophosphorylated state, pRb binds transcription factors of the E2F family which are required for cell cycle progression. As the level of CyclinD/Cdk4/6 complexes increases, pRb becomes phosphorylated and progression through G1 occurs. At a critical level of phosphorylation, E2F is released from pRb. This activates the transcription of CyclinE which complexes with Cdk2 to fully release pRb repression by further phosphorylation, establishing a positive feedback loop. E2F further promotes the transcription of S-phase genes. Thus, CyclinD/Cdk4/6 and CyclinE/Cdk2 together regulate S-phase entry via phosphorylating pRb, which controls pRb binding to E2F
- G1/S_transition (phenotype) up-regulates DNA_replication (phenotype) (indirect).
  Evidence (PMID 21524151; Homo sapiens): In addition to the successive phosphorylation of pRb by active Cyclin/Cdk complexes, other factors can also impact upon S-phase entry Subsequently, the initiation of replication requires the formation of a pre-initiation complex (pre-IC) that is initiated by phosphorylation of Mcm2-7 by CyclinE/Cdk2 and DDK (Dbf4- and Drf1-dependent kinase) and recruitment of Cdc45 onto the chromatin (Figure 1). This recruitment is thought to be the critical step for the activation of the Mcm2-7 helicase activity and replication initiation. Finally, unwinding of the chromatin enables DNA-polymerase _ to initiate DNA synthesis and DNA-polymerase _ to continue replication
- MYC (Myc proto-oncogene protein) represses the expression of CDKN1B by transcriptional regulation (indirect).
  Evidence (PMID 11313917; Homo sapiens, breast cancer cell, T-lymphocyte, muscle, smooth muscle): P27(kip1) gene is a target of transcriptional repression by c-myc.
- MYC represses the expression of CDKN2B by transcriptional regulation (indirect).
  Evidence (PMID 12835716; Homo sapiens, leukemia cell): Miz1 is a zinc finger transcription factor with an n-terminal poz domain. Complexes with myc, bcl-6 or gfi-1 repress expression of genes like cdkn2b (p15(ink4)) or cdkn1a (p21(cip1)).
- MYC represses the expression of CDKN1A by transcriptional regulation.
  Evidence (PMID 12835716; Homo sapiens): C-myc also directly represses transcription of cdk kinase inhibitors including p27kip1, p21cip1, p15ink4b and p16ink4a
  Evidence (PMID 20551174; Homo sapiens, lymphoma cell): In tissue culture, ectopic expression of Myc suppresses the cell cycle arrest that occurs in response to several anti-mitogenic signals such as transforming growth factor β (TGFβ), since Myc represses expression of the cyclin-dependent kinase inhibitors (CKIs) p15ink4b, p21cip1, and p57kip2 via interaction with Miz1
- MYC increases the expression of CDC25A by transcriptional regulation.
  Evidence (PMID 11154267; Homo sapiens): Expression of Cdc25A is transcriptionally regulated by Myc and E2F-1 , both of which are expressed in MCF-7 cells in response to estrogen
- MYC down-regulates the activity of SMAD3 by binding.
  Evidence (PMID 11804592; Homo sapiens): Through its direct interaction with smads, c-myc binds to the sp1-smad complex on the promoter of the p15(ink4b) gene, thereby inhibiting the tgf-beta-induced transcriptional activity of sp1 and smad/sp1-dependent transcription of the p15(ink4b) gene. These results suggest that oncogenic c-myc promotes cell growth and cancer development partly by inhibiting the growth inhibitory functions of smads.
- MYC represses the expression of CDKN2A by transcriptional regulation.
  Evidence (PMID 12835716; Homo sapiens): C-myc also directly represses transcription of cdk kinase inhibitors including p27kip1, p21cip1, p15ink4b and p16ink4a
  Evidence (PMID 20551174; Homo sapiens, lymphoma cell): In tissue culture, ectopic expression of Myc suppresses the cell cycle arrest that occurs in response to several anti-mitogenic signals such as transforming growth factor β (TGFβ), since Myc represses expression of the cyclin-dependent kinase inhibitors (CKIs) p15ink4b, p21cip1, and p57kip2 via interaction with Miz1
- CyclinD/CDK4 (complex: CDK4, CCND1) down-regulates the activity of RB1 by phosphorylation at Ser780 (STRPPTLsPIPHIPR), Thr356 (DSFETQRtPRKSNLD), Ser788 (PIPHIPRsPYKFPSS), Thr826 (LPTPTKMtPRSRILV), Ser795 (SPYKFPSsPLRIPGG), Thr5 (tPRKTAAT).
  Evidence (PMID 23336272; Homo sapiens, breast cancer cell): Cyclin d1 is known to activate cdk4, which then phosphorylates the rb protein, leading to cell cycle progression.
  Evidence (PMID 9139732; in vitro): In summary, we have shown evidence that CDK4-cyclin D1 phosphorylates Thr5, Ser249, Thr252, Thr356, Thr373, Ser788, Ser795, Ser807, Ser811, and Thr826 of pRB.
  Evidence (PMID 9139732; Homo sapiens): We demonstrate that phosphorylation by either cdk2-cyclin a, which phosphorylates t821, or cdk4-cyclin d1, which phosphorylates threonine 826, can disable prb for subsequent binding of an lxcxe protein.
- CyclinD/CDK4 (complex) destabilizes CDC25A by phosphorylation at Ser88 (DSGFCLDsPGPLDSK), Ser40 (ASAAGGLsPVTNLTV).
  Evidence (PMID 28192398; Homo sapiens, A-431 cell): We demonstrate that CyclinD-CDK4/CDK6 complexes mediate the phosphorylation of CDC25A on Ser40 during G1 and that these complexes directly phosphorylate this residue in vitro. Importantly, we also find that CyclinD1-CDK4 decreases CDC25A stability in a ßTrCP-dependent manner and that Ser40 and Ser88 phosphorylations contribute to this regulation.
- CDKN2A (Cyclin-dependent kinase inhibitor 2A) down-regulates the activity of CyclinD/CDK4 (complex) by binding.
  Evidence (PMID 8891723; Homo sapiens): The first group, including p16ink4a, p15ink4b,p18ink4cand p19ink4d, is specific for the g1 cdks,cdk4and cdk6, inhibiting the kinase activity of cyclin d/cdk4-cdk6 complexes on prb.
  Evidence (PMID 11154267; Homo sapiens): Overexpression of p16INK4a in cells with functional pRb results in inhibition of both Cdk4- and Cdk6-associated kinase activity and pRb phosphorylation, with subsequent cell cycle arrest (46, 50). In addition, inhibition of D cyclin-Cdk4 complex formation by p16INK4a prevents sequestration of p21Cip1 and p27Kip1 by these complexes in early G1, leading to suppression of cyclin E-Cdk2 activity

Genes: AKT1, AKT2, AKT3, ATM, ATR, CCND1, CCNE2, CDC25A, CDK2, CDK4, CDKN1A, CDKN1B, CDKN2A, CDKN2B, CHEK2, E2F1, GSK3B, MDM2, MYC, RB1, SMAD3, TGFB1, TGFBR1, TP53

Pathway: Cell cycle: G1/S phase transition
SIGNOR pathway: SIGNOR-G1-S_transView

Cell cycle progression is a tightly regulated process that depends on the expression and activation of positive and negative regulators of the cell cycle machinery. The primary G1/S cell cycle checkpoint controls the commitment through the G1 phase to enter into the DNA synthesis S phase. Before the passage of the restriction point, activation of CCND- and CCNE-dependent CDKs initiates a sequence of events that eventually leads to the initiation of a full cell cycle. Under favorable growth conditions, CDK4/6 associate with CCNDs, phosphorylate and inactivate pRB, allowing the release of E2F and the transcription of its target genes. Under stress conditions (e,g DNA damage), the activity of CDKs can be blocked by natural inhibitors, CKI, belonging either to the INK4 or the CIP families, resulting in cell cycle arrest.